Regulator: PBX1 (PBX homeobox 1)
Organism: Homo sapiens
Source: CollecTRI2
Regulator class: DNA-binding transcription factor
Content: signed links from curated resources and from text mining of abstracts (ExTRI2); counts in brackets are statements of an increase or a decrease

Activated targets (89):
- ABCB1 (ATP binding cassette subfamily B member 1): ExTRI2; PMID 16206189
- AKT1 (AKT serine/threonine kinase 1): ExTRI2 (2 up, 0 down); PMID 31885790
- ALPL (alkaline phosphatase, biomineralization associated): Pavlidis2021; PMID 21597276
- ALX1 (ALX homeobox 1): ExTRI2, Pavlidis2021 (3 up, 0 down); PMID 20627960
- ANG (angiogenin): ExTRI2 (3 up, 0 down); PMID 10595312, 9032278
- ANGPT2 (angiopoietin 2): ExTRI2; PMID 16862184
- ANXA5 (annexin A5): GEREDB; PMID 20108353
- ATP2A3 (ATPase sarcoplasmic/endoplasmic reticulum Ca2+ transporting 3): ExTRI2; PMID 28651627
- BMI1 (BMI1 proto-oncogene, polycomb ring finger): ExTRI2; PMID 14536079
- BMP4 (bone morphogenetic protein 4): ExTRI2; PMID 14742427
- CCND1 (cyclin D1): ExTRI2; PMID 29678569
- CD44 (CD44 molecule (IN blood group)): ExTRI2, Pavlidis2021 (3 up, 0 down); PMID 28257976
- CDH1 (cadherin 1): ExTRI2, SIGNOR, NTNU Curated, Pavlidis2021 (7 up, 0 down); PMID 21746878, 29437830, 37054536
- CDKN2B (cyclin dependent kinase inhibitor 2B): ExTRI2, Pavlidis2021 (2 up, 0 down); PMID 21746878
- CSF3R (colony stimulating factor 3 receptor): ExTRI2; PMID 9696044
- CYP17A1 (cytochrome P450 family 17 subfamily A member 1): ExTRI2, GEREDB, Pavlidis2021, DoRothEA_A (5 up, 0 down); PMID 9390195, 7913464, 9028871
- DCN (decorin): ExTRI2; PMID 14742427
- DCX (doublecortin): ExTRI2; PMID 28739678, 27226325
- EPHA2 (EPH receptor A2): ExTRI2; PMID 9733765
- FAM3A (FAM3 metabolism regulating signaling molecule A): ExTRI2; PMID 9032278
- FGF10 (fibroblast growth factor 10): ExTRI2, Pavlidis2021 (5 up, 0 down); PMID 24591256
- FGF19 (fibroblast growth factor 19): Pavlidis2021; PMID 17082260
- FH (fumarate hydratase): ExTRI2; PMID 9032278
- FLT3 (fms related receptor tyrosine kinase 3): ExTRI2; PMID 23996689
- GCH1 (GTP cyclohydrolase 1): ExTRI2; PMID 35261206
- GLI3 (GLI family zinc finger 3): Pavlidis2021 (1 up, 1 down); PMID 21262763
- GNRH1 (gonadotropin releasing hormone 1): ExTRI2; PMID 15138251
- HIF1A (hypoxia inducible factor 1 subunit alpha): ExTRI2; PMID 26221532
- HOXB1 (homeobox B1): ExTRI2, TRRUST, Pavlidis2021 (5 up, 0 down); PMID 17131398, 9218805, 19115252, 12487626, 15654074
- HOXB7 (homeobox B7): ExTRI2, Pavlidis2021 (3 up, 0 down); PMID 16862184, 18378073
- HOXD4 (homeobox D4): ExTRI2; PMID 16757478
- IBSP (integrin binding sialoprotein): Pavlidis2021; PMID 21597276
- IGF1R (insulin like growth factor 1 receptor): Pavlidis2021; PMID 17082260
- IGFBP2 (insulin like growth factor binding protein 2): Pavlidis2021; PMID 17082260
- IL10 (interleukin 10): ExTRI2, CytReg, Pavlidis2021, DoRothEA_A (6 up, 0 down); PMID 18093541
- INPPL1 (inositol polyphosphate phosphatase like 1): ExTRI2, Pavlidis2021 (4 up, 0 down); PMID 24052111
- JAK2 (Janus kinase 2): ExTRI2; PMID 37428779
- LCK (LCK proto-oncogene, Src family tyrosine kinase): ExTRI2; PMID 27758892, 18560600
- MAPRE2 (microtubule associated protein RP/EB family member 2): ExTRI2; PMID 16769568
- MC2R (melanocortin 2 receptor): ExTRI2, Pavlidis2021 (4 up, 0 down); PMID 17082260
- MEIS1 (Meis homeobox 1): ExTRI2 (2 up, 0 down); PMID 19473990, 22293114, 7565694, 8563752, 33033354, 23660001
- MIR10A (microRNA 10a): ExTRI2; PMID 27296664
- MTOR (mechanistic target of rapamycin kinase): ExTRI2; PMID 35794338
- MYB (MYB proto-oncogene, transcription factor): ExTRI2; PMID 22829978
- MYOG (myogenin): ExTRI2; PMID 25329411, 15870273
- NANOG (Nanog homeobox): ExTRI2, TRRUST, TFactS, GEREDB, NTNU Curated, Pavlidis2021, DoRothEA_A (14 up, 0 down); PMID 19522013, 31443676, 36253638
- NDRG1 (N-myc downstream regulated 1): ExTRI2, NTNU Curated (5 up, 0 down); PMID 11237058
- NFE2L1 (NFE2 like bZIP transcription factor 1): ExTRI2; PMID 27354364
- NFIB (nuclear factor I B): ExTRI2; PMID 33539429
- NFIL3 (nuclear factor, interleukin 3 regulated): ExTRI2 (5 up, 0 down); PMID 32190943
- NKX2-5 (NK2 homeobox 5): Pavlidis2021; PMID 15944191
- NR5A1 (nuclear receptor subfamily 5 group A member 1): ExTRI2, Pavlidis2021 (2 up, 0 down); PMID 16705164, 14595835
- OGN (osteoglycin): ExTRI2; PMID 32238574
- ONECUT2 (one cut homeobox 2): ExTRI2; PMID 27354364
- PAX3 (paired box 3): ExTRI2, Pavlidis2021 (4 up, 0 down); PMID 18849531
- PAX5 (paired box 5): ExTRI2; PMID 38168280
- PAX6 (paired box 6): ExTRI2, Pavlidis2021 (2 up, 0 down); PMID 17049510, 36413568
- PBX1 (PBX homeobox 1): Pavlidis2021; PMID 17082260
- PBX2 (PBX homeobox 2): ExTRI2; PMID 18560600
- PCBP2 (poly(rC) binding protein 2): ExTRI2; PMID 26597775
- PCNA (proliferating cell nuclear antigen): ExTRI2; PMID 17082260
- PDE1A (phosphodiesterase 1A): ExTRI2; PMID 9032278
- PF4 (platelet factor 4): TRRUST, NTNU Curated (2 up, 0 down); PMID 12609849, 15187018
- PITX3 (paired like homeodomain 3): ExTRI2; PMID 27354364
- POU5F1 (POU class 5 homeobox 1): ExTRI2; PMID 31443676
- PTN (pleiotrophin): ExTRI2; PMID 32238574
- REN (renin): NTNU Curated (2 up, 0 down); PMID 15792957
- RIOK2 (RIO kinase 2): ExTRI2; PMID 37428779
- RNF6 (ring finger protein 6): ExTRI2, Pavlidis2021 (4 up, 0 down); PMID 26971355, 37324936
- ROR1 (ROR family WNT receptor 1): ExTRI2; PMID 30631148
- RUNX1 (RUNX family transcription factor 1): ExTRI2; PMID 32276273
- SF1 (splicing factor 1): ExTRI2; PMID 16705164
- SI (sucrase-isomaltase): NTNU Curated; PMID 16574312
- SIRT1 (sirtuin 1): ExTRI2 (2 up, 0 down); PMID 35962175
- SOD1 (superoxide dismutase 1): ExTRI2; PMID 36253638
- SOX2 (SRY-box transcription factor 2): ExTRI2; PMID 31443676
- SOX3 (SRY-box transcription factor 3): ExTRI2, TRRUST, GOA, NTNU Curated, Pavlidis2021 (9 up, 0 down); PMID 19799567, 22992721, 22293114
- SST (somatostatin): ExTRI2; PMID 9933599
- STAT3 (signal transducer and activator of transcription 3): ExTRI2 (3 up, 0 down); PMID 32170580, 27590741, 30631148
- SYK (spleen associated tyrosine kinase): ExTRI2; PMID 27758892
- TH (tyrosine hydroxylase): ExTRI2; PMID 27226325
- TLX1 (T cell leukemia homeobox 1): ExTRI2, Pavlidis2021; PMID 15944191
- TLX2 (T cell leukemia homeobox 2): ExTRI2; PMID 33539429
- TNFRSF13C (TNF receptor superfamily member 13C): ExTRI2; PMID 31380267
- VCP (valosin containing protein): ExTRI2, TRRUST, GEREDB, Pavlidis2021, DoRothEA_A (7 up, 0 down); PMID 17200190, 19356220
- WNT16 (Wnt family member 16): ExTRI2 (3 up, 0 down); PMID 10500199, 19101069, 16007226
- ZAP70 (zeta chain of T cell receptor associated protein kinase 70): ExTRI2 (2 up, 0 down); PMID 27758892, 16160012
- ZEB2 (zinc finger E-box binding homeobox 2): ExTRI2; PMID 28861321
- ZNF423 (zinc finger protein 423): ExTRI2; PMID 33646306

Repressed targets (35):
- PARP1 (poly(ADP-ribose) polymerase 1): ExTRI2 (1 up, 2 down); PMID 35962175, 31885790
- FPGS (folylpolyglutamate synthase): ExTRI2; PMID 20538338
- CYBB (cytochrome b-245 beta chain): ExTRI2, NTNU Curated (2 up, 1 down); PMID 15681849, 12916872
- CD177 (CD177 molecule): ExTRI2; PMID 12916872
- SP7 (Sp7 transcription factor): ExTRI2, GEREDB, Pavlidis2021 (2 up, 4 down); PMID 19064610, 21597276
- LINC00173 (long independently transcribed non-coding RNA 173): ExTRI2 (1 up, 1 down); PMID 35719952
- PDGFRB (platelet derived growth factor receptor beta): ExTRI2, Pavlidis2021 (0 up, 4 down); PMID 26138478
- CDH2 (cadherin 2): ExTRI2 (0 up, 2 down); PMID 33527978, 37054536
- CDKN1A (cyclin dependent kinase inhibitor 1A): ExTRI2, NTNU Curated (1 up, 2 down); PMID 11040212, 31885790
- RUNX2 (RUNX family transcription factor 2): ExTRI2, GEREDB (1 up, 1 down); PMID 19064610
- SNAI1 (snail family transcriptional repressor 1): ExTRI2, Pavlidis2021 (2 up, 1 down); PMID 29437830, 37054536
- COL1A1 (collagen type I alpha 1 chain): ExTRI2; PMID 11566859
- GSK3B (glycogen synthase kinase 3 beta): ExTRI2; PMID 23951236, 37054536
- MYC (MYC proto-oncogene, bHLH transcription factor): ExTRI2 (0 up, 3 down); PMID 12916872, 37054536, 25273558, 37686604
- NLRP3 (NLR family pyrin domain containing 3): ExTRI2; PMID 37673222
- ABCC8 (ATP binding cassette subfamily C member 8): ExTRI2; PMID 12916872
- FOXC1 (forkhead box C1): ExTRI2; PMID 15684392
- CDKN2A (cyclin dependent kinase inhibitor 2A): ExTRI2, SIGNOR, NTNU Curated (5 up, 4 down); PMID 21746878, 31885790, 14536079, 15611658
- BGLAP (bone gamma-carboxyglutamate protein): ExTRI2, NTNU Curated, Pavlidis2021 (0 up, 4 down); PMID 21597276, 20439491
- DCDC2 (doublecortin domain containing 2): ExTRI2 (0 up, 3 down); PMID 36739270
- GJB1 (gap junction protein beta 1): ExTRI2 (0 up, 2 down); PMID 28839434
- CTNNB1 (catenin beta 1): ExTRI2; PMID 37054536
- TLE1 (TLE family member 1, transcriptional corepressor): ExTRI2; PMID 12916872
- NPM1 (nucleophosmin 1): ExTRI2; PMID 12916872
- LCN2 (lipocalin 2): ExTRI2; PMID 36621850
- VIM (vimentin): ExTRI2, Pavlidis2021 (1 up, 1 down); PMID 29437830, 37054536
- NOP56 (NOP56 ribonucleoprotein): ExTRI2; PMID 12916872
- ETS1 (ETS proto-oncogene 1, transcription factor): ExTRI2; PMID 37428779
- MSX2 (msh homeobox 2): ExTRI2; PMID 18849531
- FGF8 (fibroblast growth factor 8): ExTRI2, SIGNOR, Pavlidis2021 (0 up, 6 down); PMID 10026229
- HNRNPA1 (heterogeneous nuclear ribonucleoprotein A1): ExTRI2; PMID 12916872
- SRM (spermidine synthase): ExTRI2; PMID 12916872
- NPY (neuropeptide Y): ExTRI2, NTNU Curated; PMID 12878188
- TP53 (tumor protein p53): ExTRI2; PMID 31885790
- SFRP4 (secreted frizzled related protein 4): ExTRI2 (3 up, 1 down); PMID 37054536

Targets with no sign in the literature, given a positive sign by the database's default rules (30):
- ALDH1A2 (aldehyde dehydrogenase 1 family member A2): ExTRI2; PMID 21497760
- CFTR (CF transmembrane conductance regulator): Pavlidis2021; PMID 19782160
- EGF (epidermal growth factor): ExTRI2; PMID 26215677
- EMCN (endomucin): ExTRI2; PMID 35624190
- EPHA7 (EPH receptor A7): ExTRI2; PMID 21940705
- ERG (ETS transcription factor ERG): ExTRI2; PMID 35624190
- ESR1 (estrogen receptor 1): ExTRI2; PMID 26215677
- FOXA1 (forkhead box A1): ExTRI2; PMID 35464170
- FSHB (follicle stimulating hormone subunit beta): ExTRI2; PMID 14764653
- HOXB2 (homeobox B2): ExTRI2; PMID 19473990
- HOXB4 (homeobox B4): ExTRI2; PMID 7729685
- JUND (JunD proto-oncogene, AP-1 transcription factor subunit): ExTRI2; PMID 25273558
- KRT14 (keratin 14): ExTRI2; PMID 19797217
- MEOX1 (mesenchyme homeobox 1): ExTRI2; PMID 22567123
- NR0B2 (nuclear receptor subfamily 0 group B member 2): ExTRI2; PMID 20864515
- PAX1 (paired box 1): ExTRI2; PMID 21455939, 18691704
- PAX9 (paired box 9): ExTRI2; PMID 18691704
- PDX1 (pancreatic and duodenal homeobox 1): ExTRI2; PMID 11912494
- PHOX2B (paired like homeobox 2B): ExTRI2; PMID 25882494
- PIK3CD (phosphatidylinositol-4,5-bisphosphate 3-kinase catalytic subunit delta): ExTRI2; PMID 27461063
- PINK1 (PTEN induced kinase 1): ExTRI2; PMID 35464170
- PROK2 (prokineticin 2): ExTRI2; PMID 36548024
- PRRX1 (paired related homeobox 1): ExTRI2; PMID 21455939
- SHH (sonic hedgehog signaling molecule): ExTRI2; PMID 16672333
- SP2 (Sp2 transcription factor): ExTRI2; PMID 30337366
- SYP (synaptophysin): ExTRI2; PMID 20864515
- TBX15 (T-box transcription factor 15): ExTRI2; PMID 21455939
- TWIST1 (twist family bHLH transcription factor 1): ExTRI2; PMID 9525891
- UGT2B7 (UDP glucuronosyltransferase family 2 member B7): ExTRI2; PMID 10833461
- ZIC3 (Zic family zinc finger 3): NTNU Curated; PMID 16631621
